L-threonine degradation via oxydo-reductase pathway in Pectobacterium atrosepticum (strain SCRI 1043 / ATCC BAA-672) (Erwinia carotovora subsp. atroseptica)

Class: Amino-acid degradation

Sub-pathway: glycine from L-threonine
Step 1 of 2: L-threonine 3-dehydrogenase, gene tdh (ECA0168), UniProt Q6DAT5, EC 1.1.1.103
  L-threonine + NAD(+) = (2S)-2-amino-3-oxobutanoate + NADH + H(+) [RHEA:13161]
  Cofactors: Zn(2+)
  Location: Cytoplasm
  Evidence for the pathway: by sequence model
